MNXR134854: Acetyl-CoA carbon-dioxide ligase

Reaction: carboxybiotin + acetyl-CoA = malonyl-CoA + biotin
Not balanced or not checked.
Compounds:
- carboxybiotin (MNXM10883; seedM:cpd11415)
- acetyl-CoA (MNXM1104266; chebi:57288), C23H34N7O17P3S, charge -4, SMILES CC(=O)SCCNC(=O)CCNC(=O)[C@H](O)C(C)(C)COP(=O)([O-])OP(=O)([O-])OC[C@H]1O[C@@H](N2C=NC3=C2N=CN=C3N)[C@H](O)[C@@H]1OP(=O)([O-])[O-]
- malonyl-CoA (MNXM1106093; chebi:57384), C24H33N7O19P3S, charge -5, SMILES CC(C)(COP(=O)([O-])OP(=O)([O-])OC[C@H]1O[C@@H](N2C=NC3=C2N=CN=C3N)[C@H](O)[C@@H]1OP(=O)([O-])[O-])[C@@H](O)C(=O)NCCC(=O)NCCSC(=O)CC(=O)[O-]
- biotin (MNXM304; chebi:57586), C10H15N2O3S, charge -1, SMILES O=C([O-])CCCC[C@@H]1SC[C@@H]2NC(=O)N[C@@H]21

The same reaction in each source database:
- ModelSEED rxn05321 (Acetyl-CoA carbon-dioxide ligase): Acetyl-CoA + carboxybiotin = Malonyl-CoA + BIOT
